EC 4.1.1.19: arginine decarboxylase (BRENDA) (part 3 of 6)
Reaction: L-arginine = agmatine + CO2

Zhu, M.Y.; Wang, W.P.; Huang, J.; Regunathan, S. Chronic treatment with glucocorticoids alters rat hippocampal and prefrontal cortical morphology in parallel with endogenous agmatine and arginine decarboxylase levels (2007), J. Neurochem., 103, 1811-1820.
Organisms: Rattus norvegicus
Protein: male Harlan Sprague-Dawley rats
Natural substrates and products: L-arginine -> agmatine + CO2 (the enzyme is the enzyme essential for agmatine synthesis, chronic treatment with glucocorticoids alters rat hippocampal and prefrontal cortical morphology in parallel with endogenous agmatine and arginine decarboxylase levels, neuroprotective effect of agmatine on dexamethasone-induced neuronal damage in brain areas, overview)
Substrates and products: L-arginine -> agmatine + CO2
Cofactors: pyridoxal 5'-phosphate
Activators (+): chronic treatment, over 21 days, with glucocorticoids, via dexamethasone, alters endogenous agmatine and arginine decarboxylase levels in the brain, reversible by exogenous agmatine, overview
Specific activity: quantitative determination of agmatine levels in the brain
Source tissue: brain; hippocampus
Names used: ADC

Akiyama, T.; Jin, S. Molecular cloning and characterization of an arginine decarboxylase gene up-regulated by chilling stress in rice seedlings (2007), J. Plant Physiol., 164, 645-654.
Organisms: Oryza sativa
Protein: ADC1 (Q9SNN0) (subsp. japonica, cv. Yukihikari, gene ADC1)
Natural substrates and products: L-arginine -> agmatine + CO2 (the key enzyme involved with putrescine biosynthesis in plants, the ADC gene shows essentially chilling-specific regulation that also potentially influences putrescine accumulation, a phenomenon previously noted in cold-stressed rice seedlings)
Substrates and products: L-arginine -> agmatine + CO2
Cofactors: pyridoxal 5'-phosphate
Activators (+): the gene encoding the enzyme is up-regulated by chilling stress in rice seedling leaves, effects of environmental stress, overview, the enzyme is induced by cold stress at 5°C and 12°C, by drought and by methyljasmonic acid and abscisic acid treatment
Inhibitors (-): D-arginine
Specific activity: quantitative determination of polyamine and putrescine contents under chilling stress, overview
Localisation: chloroplast (the enzyme sequence contains a putative N-terminal chloroplastic signal peptide)
Source tissue: endosperm; leaf; root; seedling
Subunits: x * 74000, about, sequence calculation, ADC1
Molecular weight: 74000 Da (x * 74000, about, sequence calculation, ADC1)
pI: 4.9 (sequence calculation, ADC1)
Cloning: gene ADC1, cloning from genomic DNA, DNA and amino acid sequence determination and analysis, sequence comparison, phylogenetic analysis, expression analysis
Names used: ADC

Kidron, H.; Repo, S.; Johnson, M.S.; Salminen, T.A. Functional classification of amino acid decarboxylases from the alanine racemase structural family by phylogenetic studies (2007), Mol. Biol. Evol., 24, 79-89.
Organisms: Bacteroidetes, Cyanobacteria, Deinococcus sp., Planctomycetales, Thermus sp., Viridiplantae
Natural substrates and products: L-arginine -> agmatine + CO2 (the enzyme is involved in the biosynthesis of putrescine, which is the precursor of other polyamines in animals, plants, and bacteria) [Thermus sp., Deinococcus sp., Cyanobacteria, Bacteroidetes, Viridiplantae, Planctomycetales]
Substrates and products: L-arginine -> agmatine + CO2 [Thermus sp., Deinococcus sp., Cyanobacteria, Bacteroidetes, Viridiplantae, Planctomycetales]
Cofactors: pyridoxal 5'-phosphate (dependent on) [Thermus sp., Deinococcus sp., Cyanobacteria, Bacteroidetes, Viridiplantae, Planctomycetales]
Subunits: structural modelling [Thermus sp., Deinococcus sp., Cyanobacteria, Bacteroidetes, Viridiplantae, Planctomycetales]
Cloning: gene ADC, phylogenetic analysis and phylogeny reconstruction, overview [Thermus sp., Deinococcus sp., Cyanobacteria, Bacteroidetes, Viridiplantae, Planctomycetales]
Names used: ADC [Thermus sp., Deinococcus sp., Cyanobacteria, Bacteroidetes, Viridiplantae, Planctomycetales]; the enzyme is a decarboxylase of the AR structural family [Thermus sp., Deinococcus sp., Cyanobacteria, Bacteroidetes, Viridiplantae, Planctomycetales]

Chintapakorn, Y.; Hamill, J.D. Antisense-mediated reduction in ADC activity causes minor alterations in the alkaloid profile of cultured hairy roots and regenerated transgenic plants of Nicotiana tabacum (2007), Phytochemistry, 68, 2465-2479.
Organisms: Nicotiana tabacum
Natural substrates and products: L-arginine -> agmatine + CO2 (the enzyme is involved in biosynthesis of the important polyamine precursor putrescine, Nicotiana species also utilize putrescine to provide the pyrollidine ring of the defensive alkaloid nicotine and its derivatives in roots playing no major role, overview)
Substrates and products: L-arginine -> agmatine + CO2
Cofactors: pyridoxal 5'-phosphate
Specific activity: alkaloid profile of cultured hairy roots and in leaves of transgenic and of wild-type plants, overview
Source tissue: leaf; root
Variants: downregulation of nicotine biosynthesis via antisense approach, diminishing of ADC activity in transformed roots, alkaloid profile of cultured hairy roots and regenerated transgenic plants, growth of transformed roots is unaltered, overview
Cloning: expression of the enzyme in transformed hairy root lines in sense and antisense orientation, expression analysis
Names used: ADC

Vuosku, J.; Jokela, A.; Laeaerae, E.; Saeaeskilahti, M.; Muilu, R.; Sutela, S.; Altabella, T.; Sarjala, T.; Haeggman, H. Consistency of polyamine profiles and expression of arginine decarboxylase in mitosis during zygotic embryogenesis of Scots pine (2006), Plant Physiol., 142, 1027-1038.
Organisms: Pinus sylvestris
Protein: Q71SB4 (clones K818 and K884)
Natural substrates and products: L-arginine -> agmatine + CO2 (the enzyme is involved in biosynthesis of the important polyamine precursor putrescine and is transcriptionally regulated, ADC gene expression and enzyme activity increase during embryogenesis)
Substrates and products: L-arginine -> agmatine + CO2
Cofactors: pyridoxal 5'-phosphate
Activators (+): ADC gene expression and enzyme activity increase during embryogenesis
Specific activity: quantitative analysis of polyamine contents during zygotic embryo development, polyamine levels correlate with the developmental stage, overview
Source tissue: embryo (protein and mRNA transcript are present at different phases of mitosis in Scots pine zygotic embryogenesis, ADC gene expression and enzyme activity increase during embryogenesis, overview, localization of ADC gene expression in the cells of primary shoot and root meristem of late embryo and in the mitotic cells of shoot meristem in the late embryo at the cotyledonary stage, in situ immunohistochemic detection, overview)
Names used: ADC

Liao, S.; Poonpairoj, P.; Ko, K.; Takatuska, Y.; Yamaguchi, Y.; Abe, N.; Kaneko, J.; Kamio, Y. Occurrence of agmatine pathway for putrescine synthesis in Selenomonas ruminatium (2008), Biosci. Biotechnol. Biochem., 72, 445-455.
Organisms: Selenomonas ruminantium
Protein: adc (Q5NT93)
Substrates and products: L-arginine -> agmatine + CO2 (assay at pH 6.5, 10 min, 50°C); L-lysine -> ? (assay at pH 6.5, 10 min, 50°C)
Cofactors: pyridoxal 5'-phosphate
Inhibitors (-): DL-alpha-difluoromethylarginine
Ki: 0.8 mM for DL-alpha-difluoromethylarginine
KM: 5.6 mM for L-arginine; 50 mM for L-lysine
Specific activity: 0.00738 µmol/min/mg (crude extract); 0.01104 µmol/min/mg (heat treatment); 0.02394 µmol/min/mg (after purification with DEAE-Toyopearl 650M); 0.0381 µmol/min/mg (after purification with DEAE-5PW); 1.026 µmol/min/mg (at the semi-final step of purification with HA-1000 column chromatography); 14.94 µmol/min/mg (final step of purification with MonoQ HR 5/5)
Subunits: dimer
Molecular weight: 58000 Da (SDS-PAGE); 120000 Da (gel filtration)
pH optimum: 6.5 (assay at pH 6.5, 10 min, 50°C)
pH range: 6.5-9 (80% enzyme activity at pH 7.0, 70% enzyme activity at pH 8.0, 50% enzyme activity at pH 9.0)
Temperature optimum: 60 °C
Temperature range: 40-70 °C (after 10 min incubation at 50°C 4fold higher enzyme activity than at 40°C, after 10 min incubation at 55°C 7fold higher enzyme activity than at 40°C, after 10 min incubation at 60°C 10fold higher enzyme activity than at 40°C, after 10 min incubation at 70°C 1.2fold higher enzyme activity than at 40°C)
pH stability: 6.5-7.5 (more than 80% enzyme activity, decreased enzyme activity at higher pH)
Thermal stability: 35 °C (without pyridoxal 5'-phosphate, 50% redsidual enzyme activity); 60 °C (with pyridoxal 5'-phosphate, 54% residual enzyme activity)
Stability: at 50°C in absence of PALP lost of 90% enzyme activity within 10 min, no enzyme activity after heating at 70°C for 60 min in presence of PALP
Storage: 4°C, 1 month, no lost of enzyme activity, pH 6.0-7.5; 50°C, absence of PALP, 10 min, only 10% residual activity; 70°C, presence of PALP, 60 min, no residual activity
Cloning: expression in Escherichia coli strain DE3
Purification: 2024fold after final purification step with MonoQ HR 5/5
Names used: ADC; arginine decarboxylase; L-Arginine decarboxylase

Soriano, E.V.; McCloskey, D.E.; Kinsland, C.; Pegg, A.E.; Ealick, S.E. Structures of the N47A and E109Q mutant proteins of pyruvoyl-dependent arginine decarboxylase from Methanococcus jannaschii (2008), Acta Crystallogr. Sect. D, 64, 377-382.
Organisms: Methanocaldococcus jannaschii
Protein: pdaD (Q57764)
Natural substrates and products: L-arginine -> agmatine + CO2 (enzyme catalyzes the first step of the polyamine-biosynthetic pathway)
Cofactors: the enzyme contains a reactive pyruvoyl group, the proenzyme undergoes autocatalytic serinolysis, resulting in the formation of two chains and the creation of a pyruvoyl group, which is the cofactor for the decarboxylation reaction
Specific activity: 0.002 µmol/min/mg (murtant N47A, assay is carried out in 50 mM 2-(N-morpholino)ethanesulfonic acid/NaOH buffer, 50 mM KCl, 1 mM DTT with 4 mM L-arginine and 2 microl [14C] L-arginine); 0.132 µmol/min/mg (mutant E109Q, assay is carried out in 50 mM 2-(N-morpholino)ethanesulfonic acid/NaOH buffer, 50 mM KCl, 1 mM DTT with 4 mM L-arginine and 2 microl [14C] L-arginine); 1.014 µmol/min/mg (wild type enzyme, assay is carried out in 50 mM 2-(N-morpholino)ethanesulfonic acid/NaOH buffer, 50 mM KCl, 1 mM DTT with 4 mM L-arginine and 2 microl [14C] L-arginine)
Variants: E109Q (E109Q mutation reduces the activity by 7.7fold compared to the wild type enzyme, reduced decarboxylation activity results in part from incomplete pyruvoyl-group formation); N47A (The activity of N47A is reduced by 500fold compared with the wild type protein)
Subunits: trimer (Mutant E109Q, the structure contains 2 complete trimers in the asymmetric unit, the active sites of each trimer are located between adjacent protomers. All 6 protomers are fully processed and contain the product agmatine at the active site. The presence of the product agmatine confirms that the mutant is active because the substrate arginine is added to the protein during crystallization.); trimer (Mutant N47A, the structure contains 2 complete trimers in the asymmetric unit, the active sites of each trimer are located between adjacent protomers. The mutant protein does not show complete processing in all protomers. The first protomer of N47A is processed showing clear cleavage of the protomer to form the beta-chain (residues 1-52) and the alpha-chain (residues 53-165). A second protomer is unprocessed, showing clear density connecting residues Ser52 and Ser53. The final protomer in the first trimer can not easily be classified as either processed or unprocessed and is likely to be a mixture of the two states. The density between Ser52 and Ser53 is weak, density is also present corresponding to the pyruvoyl group and the product agmatine.)
pH optimum: 6 (assay at)
Temperature optimum: 70 °C (assay at)
Crystal structure: the N47A and E109Q mutant proteins are co-crystallized at 22°C with 1-2 mM arginine, the hanging-drop vapor-diffusion method is used. Crystals are grown in 17-20% PEG 2000, 10% 2-methyl-2,4-pentanediol, 2.5% glycerol, 100 mM HEPES pH 6.7-7.3, 0.5 mM beta-octylglucoside, 0.5 mM ethylenediaminetetraacetic acid and 10 mM dithiothreitol.
Cloning: Escherichia coli strain MachI is used as a recipient for transformations during plasmid construction and for plasmid propagation and storage. Site-directed mutagenesis is performed on pPRDC.19. The mutant plasmids are transformed into Escherichia coli B834 (DE3) competent cells.
Purification: purification and cleavage of the N-terminal His-tag are performed
Names used: arginine decarboxylase; PvlArgDC; pyruvoyl-dependent arginine decarboxylase

Kanerva, K.; Makitie, L.T.; Pelander, A.; Heiskala, M.; Andersson, L.C. Human ornithine decarboxylase paralogue (ODCp) is an antizyme inhibitor but not an arginine decarboxylase (2008), Biochem. J., 409, 187-192.
Organisms: Homo sapiens
Substrates and products: L-arginine -> agmatine + CO2; human ornithine decarboxylase paralogue (ODCp) is not an arginine decarboxylase
Cofactors: pyridoxal 5'-phosphate
Names used: ADC

Bi, H.; Sun, L.; Fukamachi, T.; Saito, H.; Kobayashi, H. HU participates in expression of a specific set of genes required for growth and survival at acidic pH in Escherichia coli (2009), Curr. Microbiol., 58, 443-448.
Organisms: Escherichia coli
Inhibitors (-): the mRNA level of adiA is 4fold lower in the mutants deficient in both alpha-subunit and beta-subunit of major histon-like protein HU
Names used: AdiA; arginine decarboxylase

Serra, M.P.; Senn, A.M.; Algranati, I.D. Post-translational processing, metabolic stability and catalytic efficiency of oat arginine decarboxylase expressed in Trypanosoma cruzi epimastigotes (2008), Exp. Parasitol., 122, 169-176.
Organisms: Avena sativa
Protein: SPE1 (P22220)
Natural substrates and products: L-arginine -> agmatine + CO2 (first reaction of a putrescine synthetic pathway found in bacteria and plants)
Cofactors: pyridoxal 5'-phosphate (ADC belongs to the group IV pyridoxal 5'-phosphate-dependent decarboxylases)
Activators (+): MG-132 (ADC proteins are degraded by ubiquitin-dependent mechanisms carried out by 26S proteasome, the major degradation pathway for soluble proteins. Experiments carry out with ADC-transgenic cultures of Trypanosoma cruzi incubated with the peptide aldehyde proteasome inhibitor MG-132 show a marked increase of ADC activity probably due to the reduction of the enzyme turnover rate as shown after blocking protein synthesis with cycloheximide.)
Inhibitors (-): alpha-difluoromethylarginine
KM: 0.11 mM for L-arginine (untagged ADC); 0.31 mM for L-arginine (His-tagged ADC)
kcat: To ascertain whether the ADC enzyme expressed in transgenic Trypanosoma cruzi has a modified metabolic turnover when attached to the His-tag, cycloheximide is added to parasite cultures transformed with plasmids to stop protein synthesis. ADC half-life inside the parasite is 150 min, the enzyme attached to the His-tail is more stable, with a half-life of about 14 h.; 0.9 s-1 for L-arginine (untagged ADC); 9.9 s-1 for L-arginine (His-tagged ADC)
Specific activity: enzyme activities of extracts obtained from ADC or ADCH-transfected parasites are higher in the presence of oxidized glutathione than under reducing conditions with dithiothreitol in the reaction mixture; 0.0012 µmol/min/mg (untagged ADC); 0.0331 µmol/min/mg (His-tagged ADC)
Post-translational modification: proteolytic modification (post-translational proteolysis of ADC depends on the presence of a protease-sensitive loop in the structure of the protein)
Subunits: heterodimer (1 * 42000 + 1 * 24000, determined by SDS-polyacrylamide gel electrophoresis)
Molecular weight: 24000 Da (1 * 42000 + 1 * 24000, determined by SDS-polyacrylamide gel electrophoresis); 42000 Da (1 * 42000 + 1 * 24000, determined by SDS-polyacrylamide gel electrophoresis); 66000 Da (inactive precursor protein, active recombinant ADC is formed in vivo by a complex of two His-tagged polypeptide chains of 42 and 24 kDa by a subsequent incubation during different times with extracts of Arabidopsis seedlings which contain a proteolytic activity, processing of oat ADC does not require a specific protease)
Temperature optimum: 37 °C (assay at)
Cloning: oat enzyme is expressed in Trypanosoma cruzi epimastigotes after transfection with a C-terminal six-His tag and as untagged enzyme, active ADC is expressed in the parasites and the primary translational product is cleaved into 2 polypeptides through a proteolytic process. When the his-tag is added to the C-terminal end of ADC it causes very significant changes on the metabolic stability and catalytic parameters of the heterologous enzyme expressed in the transformed parasites.
Purification: ADC protein attached to the six-His tag at the C-terminal end is purified from parasite extracts by immobilized metal affinity chromatography through a Ni2+-agarose column
Names used: ADC; arginine decarboxylase

Liu, J.H.; Ban, Y.; Wen, X.P.; Nakajima, I.; Moriguchi, T. Molecular cloning and expression analysis of an arginine decarboxylase gene from peach (Prunus persica) (2009), Gene, 429, 10-17.
Organisms: Prunus persica
Protein: PpADC (B3Y023) (Mochizuki and Akatsuki fruits)
Natural substrates and products: L-arginine -> agmatine + CO2
Cofactors: pyridoxal 5'-phosphate (enzyme contains the motif characteristics of the pyridoxal 5'-phosphate-attachment site at amino acid position 149-167)
Metals and ions: Cd2+ (transcripts of ADC in peach leaves are quickly induced in response to treatment with 0.15 mM CdCl2)
Activators (+): abscisic acid (mRNA level of ADC is induced in the shoots subjected to the concentration of 0.2 mM abscisic acid. After treatment of peach shoots with 0.1 mM abscisic acid to study time-course change of ADC expression over 2 days, are markable increase of the expression level is observed 1 h after the treatment, followed by quick decline until the end of treatment.); transcripts of ADC in peach leaves are quickly induced, either transiently or continuously, in response to dehydration, high salinity (200 mM NaCl), low temperature (4°C) and heavy metal (0.15 mM CdCl2), but represses by high temperature (37°C) during a 2-day treatment, which changes in an opposite direction when the stresses are otherwise removed with the exception of CdCl2 treatment.; putrescine (treatment of peach shoots from Mochizuki with exogenous putrescine (indirect product of ADC) remarkably induces accumulation of ADC mRNA, incubation of shoots in 1 and 5 mM exogenous putrescine for 2 days leads to obvious and significant increase in endogenous putrescine)
Localisation: chloroplast
Source tissue: flower; fruit (the fruit collected at 107 days after full bloom shows stronger expression than that at 23 days after full bloom); leaf (young leaves have higher ADC expression levels); expression levels of PpADC in different tissues of peach are spatially and developmentally regulated; shoot
Molecular weight: 77700 Da (predicted from amino acid sequence)
pI: 5.2 (predicted from amino acid sequence)
Cloning: rapid amplification of cDNA ends (RACE) give rise to a full-length ADC cDNA (PpADC) with a complete open reading frame of 2178 bp, encoding a 725 amino acid polypeptide.
Application: agriculture (generation of stress-resistent plants)
Names used: ADC; arginine decarboxylase; PpADC

Liu, P.; Collie, N.D.; Chary, S.; Jing, Y.; Zhang, H. Spatial learning results in elevated agmatine levels in the rat brain (2008), Hippocampus, 18, 1094-1098.
Organisms: Rattus norvegicus
Protein: male Sprague-Daley rats
Natural substrates and products: L-arginine -> agmatine + CO2; recent evidence suggests a potential involvement of agmatine in learning and memory processing
Source tissue: brain; cerebellum; dentate gyrus; entorhinal cortex (significantly increased agmatine levels in the prefrontal, entorhinal, and perirhinal cortices in a T-maze training group relative to the control group); hippocampus; parahippocampal region; perirhinal cortex (significantly increased agmatine levels in the prefrontal, entorhinal, and perirhinal cortices in a T-maze training group relative to the control group); prefrontal cortex (significantly increased agmatine levels in the prefrontal, entorhinal, and perirhinal cortices in a T-maze training group relative to the control group); vestibular nucleus
Names used: ADC; arginine decarboxylase

Lazzarato, L.; Trebbi, G.; Pagnucco, C.; Franchin, C.; Torrigiani, P.; Betti, L. Exogenous spermidine, arsenic and beta-aminobutyric acid modulate tobacco resistance to tobacco mosaic virus, and affect local and systemic glucosylsalicylic acid levels and arginine decarboxylase gene expression in tobacco leaves (2009), J. Plant Physiol., 166, 90-100.
Organisms: Nicotiana tabacum
Protein: TMV-resistant plants
Natural substrates and products: L-arginine -> agmatine + CO2; arginine decarboxylase is involved in stress protection against environmental cues and pathogens
Cofactors: pyridoxal 5'-phosphate
Activators (+): arsenic (ADC is analyzed in plants treated with arsenic and compared with untreated plants and with positive (TMV-inoculated or DL-beta-aminobutyric acid-treated) controls. ADC transcripts are significantly increased, at both the local and systemic levels, relative to untreated controls.); spermidine (ADC is analyzed in plants treated with spermidine and compared with untreated plants and with positive (TMV-inoculated or DL-beta-aminobutyric acid-treated) controls. ADC transcripts are significantly increased, at both the local and systemic levels, relative to untreated controls.)
Specific activity: no ADC transcript is detectable on day 5 following TMV inoculation in tobacco plants
Source tissue: leaf
Names used: ADC; arginine decarboxylase

Zhu, M.Y.; Wang, W.P.; Huang, J.; Feng, Y.Z.; Regunathan, S.; Bissette, G. Repeated immobilization stress alters rat hippocampal and prefrontal cortical morphology in parallel with endogenous agmatine and arginine decarboxylase levels (2008), Neurochem. Int., 53, 346-354.
Organisms: Rattus norvegicus
Protein: male sprague-dawley rats
Natural substrates and products: L-arginine -> agmatine + CO2 (rate-limiting enzyme in polyamine biosynthesis; product: agmatine is a neurotransmitter or neuromodulator in the brain, agmatine has neuroprotective effects in vitro and in vivo)
Cofactors: pyridoxal 5'-phosphate
Activators (+): ADC protein levels and endogenous agmatine levels are significantly increased in the prefrontal cortex, hippocampus, striatum and hypothalamus by immobilization stress. As one element of self-protection mechanisms in the brain, agmatine synthesis is triggered by repeated immobilization through activation of ADC expression, which in turn increases endogenous agmatine levels as an initial protective response to stress.
Source tissue: hippocampus; hypothalamus; prefrontal cortex; striatum
Names used: ADC; arginine decarboxylase

Burritt, D.J. The polycyclic aromatic hydrocarbon phenanthrene causes oxidative stress and alters polyamine metabolism in the aquatic liverwort Riccia fluitans L (2008), Plant Cell Environ., 31, 1416-1431.
Organisms: Riccia fluitans
Natural substrates and products: L-arginine -> agmatine + CO2
Cofactors: pyridoxal 5'-phosphate
Activators (+): DL-alpha-difluoromethylarginine (plants exposed to 0.1 or 0.5 microM phenanthrene plus DL-alpha-difluoromethylarginine have significantly greater ADC activities when compared with plants treated with DL-alpha-difluoromethylarginine in the absence of phenanthrene); DL-alpha-difluoromethylornithine (ADC activity increases by 21% in plants exposed to DL-alpha-difluoromethylornithine in the absence of phenanthrene); DL-alpha-difluoromethylornithine does not influence the general trend of increased ADC activitiy observed in plants exposed to 0.1 or 0.5 microM phenanthrene; phenanthrene (concentrations of phenanthrene up to 0.5 microM cause significant increases in the activity of ADC, with a resultant increase in tissue polyamine levels)
Inhibitors (-): DL-alpha-difluoromethylarginine (In the absence of phenanthrene, treatment with 1.5 mM DL-alpha-difluoromethylarginine with reduces ADC activity by 61%); inhibition of ADC results in much greater levels of oxidative damage than seen in plants treated with 0.5 microM phenanthrene; treatment with DL-alpha-difluoromethylarginine suppresses the large increase in ADC activity observed when the plants are exposed to 0.1 or 0.5 microM phenanthrene in the absence of DL-alpha-difluoromethylarginine; treatment with methylglyoxal-bis(guanylhydrazone) does not significantly influence ADC activity; phenanthrene (concentrations above 0.5 microM cause either no change or a significant reduction in ADC activity irrespective of treatment with or without DL-alpha-difluoromethylarginine)
Source tissue: thallus
pH optimum: 8.5 (assay at)
Temperature optimum: 30 °C (assay at)
Names used: ADC; arginine decarboxylase

Kim, J.H.; Kim, H.S.; Lee, Y.H.; Kim, Y.S.; Oh, H.W.; Joung, H.; Chae, S.K.; Suh, K.H.; Jeon, J.H. Polyamine biosynthesis regulated by StARD expression plays an important role in potato wound periderm formation (2008), Plant Cell Physiol., 49, 1627-1632.
Organisms: Solanum tuberosum
Substrates and products: arginine -> ?
Activators (+): increased enzyme activity after wounding of the potatoe
Source tissue: flower; leaf; root; stem; stolon; tuber
Names used: ARGDC; arginine decarboxylase

Liu, X.Y.; Lei, J.; Liu, X.; Su, X.D.; Li, L. Preliminary X-ray crystallographic studies of Bacillus subtilis SpeA protein (2009), Acta Crystallogr. Sect. F, 65, 282-284.
Organisms: Bacillus subtilis
Substrates and products: L-arginine -> agmatine + CO2
Cofactors: pyridoxal 5'-phosphate
Molecular weight: 58000 Da (SDS-PAGE)
Crystal structure: hanging drop vapor diffusion method, at 16°C using 50 mM calcium chloride, 100 mM bis-tris pH 6.5, 30% (w/v) polyethylene glycol monomethyl ether 550, 10 mM putrescine
Cloning: expressed in Escherichia coli BL21(DE3) cells
Purification: Ni2+-chelating affinity column chromatography and Superdex 200 gel filtration
Names used: SpeA

Algranati, I.D. Polyamine metabolism in Trypanosoma cruzi: studies on the expression and regulation of heterologous genes involved in polyamine biosynthesis (2010), Amino Acids, 38, 645-651.
Organisms: Trypanosoma cruzi
Organism: no activity in

Andrell, J.; Hicks, M.G.; Palmer, T.; Carpenter, E.P.; Iwata, S.; Maher, M.J. Crystal structure of the acid-induced arginine decarboxylase from Escherichia coli: reversible decamer assembly controls enzyme activity (2009), Biochemistry, 48, 3915-3927.
Organisms: Escherichia coli
Protein: adiA (P28629)
Natural substrates and products: L-arginine -> agmatine + CO2
Cofactors: pyridoxal 5'-phosphate
Activators (+): arginine decarboxylase activity is modulated by external pH and active at acidic pH
Subunits: decamer (pentamer of homodimers, X-ray crystallography)
Molecular weight: 800000 Da (gel filtration)
pH optimum: 5.2
Crystal structure: sparse matrix method, using 100 mM MES, pH 6.5, 13% PEG 8000, and 400 mM sodium acetate, at 20°C
Purification: nickel chelating column chromatography and Superdex 200 gel filtration
Names used: acid-induced biodegradative arginine decarboxylase; AdiA

Giles, T.N.; Fisher, D.J.; Graham, D.E. Independent inactivation of arginine decarboxylase genes by nonsense and missense mutations led to pseudogene formation in Chlamydia trachomatis serovar L2 and D strains (2009), BMC Evol. Biol., 9, 166.
Organisms: Chlamydia trachomatis
Protein: serovar L2 and D strains
Substrates and products: L-arginine -> agmatine + CO2
KM: 5 mM for L-Arg (wild type enzyme); 5.4 mM for L-Arg (mutant enzyme X128W)
kcat: 2.3 s-1 for L-Arg (mutant enzyme X128W); 6.9 s-1 for L-Arg (wild type enzyme)
Variants: X128W (the purified X128W variant protein catalyzes the decarboxylation of L-arginine with a pH optimum near 3.4 with increased Km and decreased kcat values compared to the wild type enzyme)
Molecular weight: 25000 Da (His-tagged-AaxB protein from strain D/UW-3, SDS-PAGE)
Names used: AaxB protein; arginine:agmatine exchange system

Uzbay, T.; Kose, A.; Kayir, H.; Ulusoy, G.; Celik, T. Sex-related effects of agmatine on caffeine-induced locomotor activity in Swiss Webster mice (2010), Eur. J. Pharmacol., 630, 69-73.
Organisms: Mus musculus
Substrates and products: L-arginine -> agmatine + CO2

Alvarez-Ordonez, A.; Fernandez, A.; Bernardo, A.; Lopez, M. Arginine and lysine decarboxylases and the acid tolerance response of Salmonella typhimurium (2010), Int. J. Food Microbiol., 136, 278-282.
Organisms: Salmonella enterica subsp. enterica serovar Typhimurium, Salmonella enterica subsp. enterica serovar Typhimurium CECT 44
Expression: up-regulated (relative expression level for arginine decarboxylase related gene is significantly higher for acid adapted cells) [Salmonella enterica subsp. enterica serovar Typhimurium]
Names used: AdiA [Salmonella enterica subsp. enterica serovar Typhimurium]

Casalino, M.; Prosseda, G.; Barbagallo, M.; Iacobino, A.; Ceccarini, P.; Carmela Latella, M.; Nicoletti, M.; Colonna, B. Interference of the CadC regulator in the arginine-dependent acid resistance system of Shigella and enteroinvasive E. coli (2010), Int. J. Med. Microbiol., 300, 289-295.
Organisms: Shigella flexneri
Expression: down-regulated (in enteroinvasive strains the presence of CadC reduces the expression of the arginine decarboxylase encoding gene adiA)
Names used: AdiA

Song, J.; Zhou, C.; Liu, R.; Wu, X.; Wu, D.; Hu, X.; Ding, Y. Expression and purification of recombinant arginine decarboxylase (SpeA) from Escherichia coli (2010), Mol. Biol. Rep., 37, 1823-1829.
Organisms: Escherichia coli
Substrates and products: L-arginine -> agmatine + CO2
Cofactors: pyridoxal 5'-phosphate
Specific activity: 0.151 µmol/min/mg (crude extract, in 67 mM Tris-HCl (pH 7.5), 3.3 mM EDTA, 3.3 mM dithiothreitol, 0.04 mM pyridoxal 5'-phosphate); 2.8 µmol/min/mg (purified enzyme, in 67 mM Tris-HCl (pH 7.5), 3.3 mM EDTA, 3.3 mM dithiothreitol, 0.04 mM pyridoxal 5'-phosphate)
pH optimum: 7.2-7.4
pH range: 6-9
Temperature optimum: 50 °C (around 50°C)
Temperature range: 20-80 °C
pI: 5.1 (calculated from amino acid sequence)
Crystal structure: hanging drop vapor diffusion method, using 1 M lithium sulfate monohydrate, 0.1 M Na citrate tribasic dihydrate pH 5.6, and 0.5 M ammonium sulfate
Cloning: expressed in the T7 expression system as a cleavable poly-Histagged fusion construct in Escherichia coli strain Rosetta (DE3) pLysS
Purification: Ni-NTA column chromatography, HiTrap Q column chromatography, and DEAE Sepharose column chromatography
Names used: ADC; SpeA

Liu, P.; Bergin, D.H. Differential effects of i.c.v. microinfusion of agmatine on spatial working and reference memory in the rat (2009), Neuroscience, 159, 951-961.
Organisms: Rattus norvegicus
Substrates and products: L-arginine -> agmatine + CO2
Cofactors: pyridoxal 5'-phosphate

Jang, E.K.; Min, K.H.; Kim, S.H.; Nam, S.H.; Zhang, S.; Kim, Y.C.; Cho, B.H.; Yang, K.Y. Mitogen-activated protein kinase cascade in the signaling for polyamine biosynthesis in tobacco (2009), Plant Cell Physiol., 50, 658-664.
Organisms: Nicotiana tabacum
Protein: Q71S28
Substrates and products: L-arginine -> agmatine + CO2
Expression: up-regulated (salicylic acid treatment results in a significant increase in the expression of ADC after 3 h)
Cloning: expressed in Arabidopsis thaliana
Names used: ADC

Vuosku, J.; Sutela, S.; Saeaeskilahti, M.; Kestilae, J.; Jokela, A.; Sarjala, T.; Haeggman, H. Dealing with the problem of non-specific in situ mRNA hybridization signals associated with plant tissues undergoing programmed cell death (2010), Plant Methods, 6, 7-7.
Organisms: Pinus sylvestris
Source tissue: seed developing seed
Names used: ADC

Peremarti, A.; Bassie, L.; Christou, P.; Capell, T. Spermine facilitates recovery from drought but does not confer drought tolerance in transgenic rice plants expressing Datura stramonium S-adenosylmethionine decarboxylase (2009), Plant Mol. Biol., 70, 253-264.
Organisms: Datura stramonium
Protein: adc1 (Q9SCF0)
Substrates and products: L-arginine -> agmatine + CO2
Cofactors: pyridoxal 5'-phosphate
Function: physiological function (in transgenic plants expressing ADC, putrescine synthesis is enhanced even under normal conditions, stress results in the trigger level being exceeded and the accumulation of spermidine and spermine leads to the restoration of normal growth and development, even under stress)
Source tissue: leaf; not detected in roots
Molecular weight: 63000 Da (SDS-PAGE)
Cloning: expressed in Oryza sativa
Names used: ADC